Automatic matches of the figure's words to Homo sapiens gene names (unchecked): EZH2, CDCA5, WDR76, RBBP8, RAD54L, STAG1, NCAPG2, BRCA2, SMC1A, TOP2A, ESPL1, NCAPG, RPA1, FANCD2, NCAPD3, PRKDC, BLM, DCLRE1B, CLSPN, SMC4, RRM2, BRCA1, RPA3, BIRC5, CBX3, TOPBP1, MSH6, TIMELESS, PPP1CA, PBK, ESCO2, MCM8, MCM2, CDC45, CRY1, INCENP, CHEK1, CDC6, CDC7, TUBB4B, TUBB2A, CCNB2, AURKA, DNA2, FEN1, WDHD1, CDK5RAP2, CDK2, MCM4, CCNE2, ATAD5, CDT1, POLA1, RFC3, E2F2, TUBA1B, BUB1B, CDC25B, CCNA1, POLA2, SUV39H1, PRC1, BORA, MAD2L1, SKP2, PRIM1, POLD3, CENPE, CDC20, BUB1, KIF2C, RBL1, TP73, MSI1, KIF18B, UBE2C, IPO5, CCNA2, CABLES1, KPNB1, RCC1, FGFR1, SPC24, NUSAP1, SMC3, STAG2, E2F4, SMAD2, SMAD4, MDM2, APC, BUB3, PCNA, CDC25A, CDK1, CDK7, MYT1, CDH1, DBF4, ORC1, ORC2, ORC3, ORC4, ORC6, ORC5
Automatic matches of the figure's words to Mus musculus gene names (unchecked): Ezh2, Cdca5, Wdr76, Rbbp8, Rad54l, Stag1, Ncapg2, Brca2, Smc1a, Top2a, Espl1, Ncapg, Rpa1, Fancd2, Ncapd3, Prkdc, Blm, Dclre1b, Clspn, Smc4, Rrm2, Brca1, Rpa3, Birc5, Cbx3, Topbp1, Msh6, Timeless, Ppp1ca, Pbk, Esco2, Mcm8, Mcm2, Cdc45, Cry1, Incenp, Chek1, Cdc6, Cdc7, Tubb4b, Tubb2a, Ccnb2, Aurka, Dna2, Fen1, Wdhd1, Cdk5rap2, Cdk2, Mcm4, Ccne2, Atad5, Cdt1, Pola1, Rfc3, E2f2, Tuba1b, Bub1b, Cdc25b, Ccna1, Pola2, Suv39h1, Prc1, Bora, Mad2l1, Skp2, Prim1, Pold3, Cenpe, Cdc20, Bub1, Kif2c, Rbl1, Msi1, Kif18b, Ube2c, Ipo5, Ccna2, Cables1, Kpnb1, Rcc1, Fgfr1, Spc24, Nusap1, Smc3, Stag2, Rad21, E2f4, Smad2, Smad4, Mdm2, Esp1, Myc, Apk, tu, Apc, Bub3, Pcna, Cdc25a, Cdk1, Cdk7, Myt1, Cdh1, Dbf4, Orc1, Orc2, Orc3, Orc4, Orc6, Orc5, Mcm3, Mcm5, Mcm6, Mcm7

Caption: Msi1 impact on cell cycle and division. (A) Network shows cell cycle and/or division genes downregulated in Msi1 KO GBM cells in comparison to controls. The network was built using String [] considering interaction (experimental evidence), text mining and co-occurrence. Different colors were used to indicate clusters of strongly related genes; Msi1 targets previously identified by CLIP or RIP [,,] are labeled in red. (B) The impact of Msi1 KO on cell cycle is shown using KEGG’s cell cycle pathway. Downregulated genes in U251 and U343 Msi1 KO cells in comparison to respective controls are in blue boxes and Msi1 targets previously identified by CLIP or RIP [,,] are labeled in red.
Paper: Musashi1 Contribution to Glioblastoma Development via Regulation of a Network of DNA Replication, Cell Cycle and Division Genes. Mirella Baroni, et al. Cancers (Basel). 2021 Apr;13(7):1494. PMC8036803, F2
Pathway figure: Msi1 impact on cell cycle and division
